Pathway: chorismate biosynthesis
Organism: Escherichia coli O45:K1 (strain S88 / ExPEC)

Class: Metabolic intermediate biosynthesis

Sub-pathway: chorismate from D-erythrose 4-phosphate and phosphoenolpyruvate
Step 2 of 7: 3-dehydroquinate synthase, gene aroB (ECS88_3774), UniProt B7MD00, EC 4.2.3.4
  7-phospho-2-dehydro-3-deoxy-D-arabino-heptonate = 3-dehydroquinate + phosphate [RHEA:21968]
  Cofactors: Co(2+), Zn(2+), NAD(+)
  Location: Cytoplasm
  Function: Catalyzes the conversion of 3-deoxy-D-arabino-heptulosonate 7-phosphate (DAHP) to dehydroquinate (DHQ).
  Evidence for the pathway: by sequence model
Step 3 of 7: 3-dehydroquinate dehydratase, gene aroD (ECS88_1743), UniProt B7MAQ3, EC 4.2.1.10
  3-dehydroquinate = 3-dehydroshikimate + H2O [RHEA:21096]
  Evidence for the pathway: by sequence model
Step 4 of 7: Shikimate dehydrogenase (NADP(+)), gene aroE (ECS88_3669), UniProt B7MC45, EC 1.1.1.25
  shikimate + NADP(+) = 3-dehydroshikimate + NADPH + H(+) [RHEA:17737]
  Function: Involved in the biosynthesis of the chorismate, which leads to the biosynthesis of aromatic amino acids. Catalyzes the reversible NADPH linked reduction of 3-dehydroshikimate (DHSA) to yield shikimate (SA).
  Evidence for the pathway: by sequence model
Step 4 of 7: Quinate/shikimate dehydrogenase, gene ydiB (ECS88_1742), UniProt B7MAQ2, EC 1.1.1.282
  L-quinate + NAD(+) = 3-dehydroquinate + NADH + H(+) [RHEA:22364]
  L-quinate + NADP(+) = 3-dehydroquinate + NADPH + H(+) [RHEA:18425]
  shikimate + NADP(+) = 3-dehydroshikimate + NADPH + H(+) [RHEA:17737]
  shikimate + NAD(+) = 3-dehydroshikimate + NADH + H(+) [RHEA:17741]
  Function: The actual biological function of YdiB remains unclear, nor is it known whether 3-dehydroshikimate or quinate represents the natural substrate. Catalyzes the reversible NAD-dependent reduction of both 3-dehydroshikimate (DHSA) and 3-dehydroquinate to yield shikimate (SA) and quinate, respectively. It can use both NAD or NADP for catalysis, however it has higher catalytic efficiency with NAD.
  Evidence for the pathway: by sequence model
Step 5 of 7: Shikimate kinase 1, gene aroK (ECS88_3775), UniProt B7MD01, EC 2.7.1.71
  shikimate + ATP = 3-phosphoshikimate + ADP + H(+) [RHEA:13121]
  Cofactors: Mg(2+)
  Location: Cytoplasm
  Evidence for the pathway: by sequence model
Step 5 of 7: Shikimate kinase 2, gene aroL (ECS88_0383), UniProt B7MD47, EC 2.7.1.71
  shikimate + ATP = 3-phosphoshikimate + ADP + H(+) [RHEA:13121]
  Cofactors: Mg(2+)
  Location: Cytoplasm
  Function: Catalyzes the specific phosphorylation of the 3-hydroxyl group of shikimic acid using ATP as a cosubstrate.
  Evidence for the pathway: by sequence model
Step 6 of 7: 3-phosphoshikimate 1-carboxyvinyltransferase, gene aroA (ECS88_0936), UniProt B7MHL7, EC 2.5.1.19
  3-phosphoshikimate + phosphoenolpyruvate => 5-O-(1-carboxyvinyl)-3-phosphoshikimate + phosphate [RHEA:21256]
  Location: Cytoplasm
  Function: Catalyzes the transfer of the enolpyruvyl moiety of phosphoenolpyruvate (PEP) to the 5-hydroxyl of shikimate-3-phosphate (S3P) to produce enolpyruvyl shikimate-3-phosphate and inorganic phosphate.
  Evidence for the pathway: by sequence model
Step 7 of 7: Chorismate synthase, gene aroC (ECS88_2477), UniProt B7MG93, EC 4.2.3.5
  5-O-(1-carboxyvinyl)-3-phosphoshikimate = chorismate + phosphate [RHEA:21020]
  Cofactors: FMNH2
  Function: Catalyzes the anti-1,4-elimination of the C-3 phosphate and the C-6 proR hydrogen from 5-enolpyruvylshikimate-3-phosphate (EPSP) to yield chorismate, which is the branch point compound that serves as the starting substrate for the three terminal pathways of aromatic amino acid biosynthesis. This reaction introduces a second double bond into the aromatic ring system.
  Evidence for the pathway: by sequence model
